(S)-2,3-dihydroxypropane-1-sulfonate (cpd23538) in ModelSEED biochemistry

formula C3H7O5S, charge -1, mass 156.0; SMILES O=S(=O)([O-])C[C@@H](O)CO; InChIKey YPFUJZAAZJXMIP-VKHMYHEASA-M

Synonyms: (2S)-2,3-dihydroxypropane-1-sulfonate; (2S)-3-sulfopropanediol; (2S)-3-sulfopropanediol anion; (S)-DHPS; (S)-2,3-dihydroxypropane 1-sulfonate; DHPS; sulfopropanediol

MetaCyc CPD-12693; ChEBI 176527

Consumed in:
- NADP + (S)-2,3-dihydroxypropane-1-sulfonate <=> NADPH + H+ + 2-oxo-3-hydroxy-propane-1-sulfonate (rxn22083)
- (S)-2,3-dihydroxypropane-1-sulfonate => H2O + 3-sulfopropaldehyde (rxn56558)
- (S)-2,3-dihydroxypropane-1-sulfonate => Sulfite + Acetol (rxn56559)
- NAD + (S)-2,3-dihydroxypropane-1-sulfonate <=> NADH + H+ + (2S)-2-hydroxy-3-oxopropane 1-sulfonate (rxn59394)